TRIM11 (tripartite motif containing 11)
Signalling relations curated in SPIKE. Organism: Homo sapiens.

Interacts with: MED15 [PMID 16904669]; PAX6 (Y2H) [PMID 16098226, 17145710]